EIF3B (Homo sapiens): relations recorded in Comparative Toxicogenomics Database
This database curates links between chemicals and genes. Its gene-to-gene pairs are inferred by rule, often only because both genes are linked to the same chemical, so the cited papers may not show a direct effect.

EIF3B has its expression controlled by FGF2 [PMID 37664457].
EIF3B has its state changed by CXCL8 [PMID 25435355, 28238931]; HSPA1A [PMID 25435355, 31730894].
EIF3B is affected by (-)-demecolcine [PMID 23649840]; (-)-epigallocatechin 3-gallate [PMID 31195006]; 17beta-estradiol [PMID 23019147, 27026707, 31614463]; 2,2',4,4'-Tetrabromodiphenyl ether [PMID 19095052]; 2-methylcholine [PMID 21179406]; 4,4'-sulfonyldiphenol [PMID 31601247]; Bisphenol B [PMID 34186270]; CGP 52608 [PMID 28238834]; Cuprizon [PMID 34122009]; Delta(9)-tetrahydrocannabinol [PMID 18454173]; FR900359 [PMID 37730182]; Selenium [PMID 19244175]; Vincristine [PMID 23649840]; Vitamin E [PMID 19244175]; aflatoxin B1 [PMID 22100608]; all-trans-retinoic acid [PMID 12875902, 16140955]; benzatropine [PMID 34122009]; benzene [PMID 19162166]; benzo[a]pyrene [PMID 25435355]; benzo[a]pyrene diol epoxide I [PMID 20018196]; bisphenol A [PMID 25181051, 30816183, 33670352, 34186270, 34947998, 37567409]; bisphenol F [PMID 34186270]; caffeine [PMID 31195006, 35688186]; calcitriol [PMID 12875902]; cannabidiol [PMID 34122009].
EIF3B is affected by carbamazepine [PMID 24752500]; chloropicrin [PMID 26352163]; copper(II) oxide [PMID 25470785]; diclofenac [PMID 24752500]; doxorubicin [PMID 29803840]; ethyl methanesulfonate [PMID 23649840]; formaldehyde [PMID 20655997]; genistein [PMID 26865667]; ivermectin [PMID 32959892]; lead(0) [PMID 19921347, 28903495]; methyl methanesulfonate [PMID 23649840]; methylmercury chloride [PMID 28001369]; quercetin [PMID 14750173]; ribonucleotide; sodium arsenite [PMID 30404558, 30528433, 34032870]; sunitinib [PMID 31533062]; temozolomide [PMID 31758290]; theophylline [PMID 18951874]; thiophenes [PMID 16140955]; valproic acid [PMID 23179753].
EIF3B is in a complex with AGO2; RORA.